microRNA: hsa-miR-10b-3p
Species: Mus musculus
Database: miRTarBase
Content: experimentally tested microRNA to target interactions; genes are those of the organism named

Weak evidence from HITS-CLIP聽, PMID 24038734 (1):
Lmtk2
